Working model of Beta-elemene and RT on tumor growth in NSCLC cells
β-Elemene enhances radiosensitivity in non-small-cell lung cancer by inhibiting epithelial–mesenchymal transition and cancer stem cell traits via Prx-1/NF-kB/iNOS signaling pathway. Kun Zou, et al. Aging (Albany NY). 2021 Jan 31;13(2):2575-2592. PMC7880315, F8

Working model of β-elemene and RT on tumor growth in NSCLC cells.

Possible Homo sapiens genes, matched automatically to the figure's text: CDH1, CD44, CDH2
